Kupffer's vesicle development enabled by pkd2 Drer
Organism: Danio rerio
Type: Gene Ontology causal activity model

Activities:
1. activity of pkd2 [PMID 34445719]
   is causally upstream of or within Kupffer's vesicle development [PMID 34445719]
Other statements:
- Kupffer's vesicle development
- molecular_function
- pkd2

Gene products: pkd2